A biochemical reaction

[Equation]
dTDP-D-desosamine + 3-O-alpha-Mycarosylerythronolide B <=> Erythromycin D + dTDP

[Compounds]
  dTDP (C00363, C10H16N2O11P2)
  3-O-alpha-Mycarosylerythronolide B (C06630, C28H50O10)
  Erythromycin D (C06633, C36H65NO12)
  dTDP-D-desosamine (C11911, C18H31N3O13P2)

[Substrate-product pairs]
  dTDP / dTDP-D-desosamine (RC00005)
  3-O-alpha-Mycarosylerythronolide B / Erythromycin D (RC00049)

[Pathways]
  Biosynthesis of 12-, 14- and 16-membered macrolides (map00522)
  Metabolic pathways (map01100)
  Biosynthesis of secondary metabolites (map01110)

[Modules]
  Erythromycin biosynthesis, propanoyl-CoA + methylmalonyl-CoA => deoxyerythronolide B => erythromycin A/B (M00774)

Name of this reaction: dTDP-D-desosamine:3-O-mycarosylerythronolide-B 5-O-beta-D-desosaminyltransferase
KEGG reaction R05531

[Enzymes]
  3-alpha-mycarosylerythronolide B desosaminyl transferase (EC 2.4.1.278)

[Orthologs]
  3-alpha-mycarosylerythronolide B desosaminyl transferase (eryCIII, K14368)
  3-alpha-mycarosylerythronolide B desosaminyl transferase auxiliary protein (eryCII, K15997)

[Comment]
  desosaminyltransferase, EryCIII+EryCII, MegCIII+MegCII

[Cross-references]
  RHEA: 32094

[References]
  Summers RG et al. Sequencing and mutagenesis of genes from the erythromycin biosynthetic gene cluster of Saccharopolyspora erythraea that are involved in L-mycarose and D-desosamine production. Microbiology 143:3251-62 (1997) PMID:9353926
  Moncrieffe MC et al. Structure of the glycosyltransferase EryCIII in complex with its activating P450 homologue EryCII. J Mol Biol 415:92-101 (2012) PMID:22056329
  Rodriguez E et al. In vivo characterization of the dTDP-D-desosamine pathway of the megalomicin gene cluster from Micromonospora megalomicea. Microbiology 152:667-73 (2006) PMID:16514147
